Organism: Homo sapiens
Source: UniProt keyword, keyword

Members (98):
- ACAN, ADAMTS7, ADGRB2, AGRN, AMBP, APLP2, APOO, APP, BCAN, BGN, CCBE1, CCK, CD164, CD44, CD74, CD99L2, CHGA, CHGB, COL12A1, COL15A1, COL18A1, COL5A3, COL9A2, CSF1, CSPG4, CSPG5, CXCR4, DCD, DCN, EGFLAM, EPYC, ESM1, FCER2, FMOD, GALNT2, GNAS, GPC1, GPC2, GPC3, GPC4, GPC5, GPC6, HSPG2, ITIH1, ITIH2, ITIH3, KERA, LAMA4, LAMC2, LUM
- MEP1A, MEPE, MXRA5, NCAN, NID2, NPPB, NPW, NRP1, NRXN1, NRXN2, NRXN3, NYX, OGN, OMD, P3H1, PF4V1, PGRMC1, PGRMC2, PLXDC1, PODXL2, PRELP, PRG2, PRG4, PTPRR, PTPRZ1, RARRES1, SCG3, SDC1, SDC2, SDC3, SDC4, SERPINI1, SPOCK1, SPOCK2, SPOCK3, SPP1, SRGN, SRPX, SRPX2, SULF2, TG, TGFBR3, THBD, TMEFF2, TMEM119, TNC, TNR, VCAN

Category: Proteoglycan